Dimethylnitrosamine
Homo sapiens, Comparative Toxicogenomics Database, MeSH D004128

Dimethylnitrosamine results in increased expression of mRNA:
- ABCC3, ABCG2, AKAP12, ANXA2, AQP3, ASNS, BLVRB, CAPN2, CDKN1A, CES1, CIDEC, CTSH, DUSP1, ENO2, ENPP1, ETS2, FAH, FEZ2, FOSL1, GCLC, GCNT3, GLA, GLRX, GRB10, GSDME, HMGA1, HPCAL1, HPD, IER2, IFITM2, KLF6, KPNA4, KRT19, LGALS1, LGALS3, MAFF, MXRA7, PHLDA2, PIK3CD, PIM1, PTTG1, RBPMS, SERPINE2, SFN, SIK1, SLC12A6, SPP1, SQOR, STX3, TIMP1, TNFAIP8, TRIB1, TXNRD1, UGCG, VRK2 (PMID 17547211)
- BUB3, CRY1, DUSP13B, GADD45A, OGG1, SHC1 (PMID 19031421)
- CXCL8, IL1B, IL6, TNF (PMID 39395750)
- ID1 (PMID 15120964)
- SLC7A11 (PMID 26198647)

Dimethylnitrosamine results in decreased expression of mRNA:
- A2M, ACP2, ACSL1, ADH6, AKR1B1, ALDH18A1, ATP2B1, CIDEB, CLPTM1, CRYAA, CX3CL1, DHCR7, EBP, ERG28, F10, F5, FABP1, FDFT1, FDPS, FURIN, GGCX, GPER1, GSN, HMGCR, HMGCS1, HSD17B2, HSD17B7, IL17RB, LIPA, LSS, MANF, MGAT2, MRPL49, MT1X, NDRG2, NFKBIA, NUCB2, PDIA4, PGC, PGF, PROM1, RELN, SCAND1, SCD, SERPINA5, SERPINA6, SERPINB1, SQLE, SRSF1, TMED2, TRA2A, UBD, VTN (PMID 17547211)
- CDC6, CETN2, RAD23B (PMID 19031421)
- ASF1A, GCNT3 (PMID 26198647)

Dimethylnitrosamine results in increased expression of protein:
- CLDN1, CLDN2, CLDN6, CYP2E1 (PMID 39395750)
- DIABLO, FADD, HTRA2 (PMID 25304970)
- TNFRSF10B (PMID 17849272)

Dimethylnitrosamine results in increased phosphorylation of protein:
- MAPK1, MAPK3, STAT3 (PMID 39395750)
- H2AX (PMID 34510228)

Dimethylnitrosamine results in decreased expression of protein:
- FAS (PMID 25304970)
- TNFSF10 (PMID 17849272)

Dimethylnitrosamine affects the expression of protein:
- AIFM1 (PMID 25304970)

Dimethylnitrosamine results in decreased expression of protein modified form:
- BID (PMID 25304970)

Dimethylnitrosamine results in increased cleavage of protein:
- CASP3 (PMID 25304970)

Dimethylnitrosamine results in decreased activity of protein:
- CYP2E1 (PMID 24561005)

Dimethylnitrosamine metabolite results in increased expression of mRNA:
- RRM2B (PMID 21704725)

Interactions in context:
- Dimethylnitrosamine affects the reaction [TNFSF10 protein affects the expression of AIFM1 protein] (PMID 25304970)
- TNFSF10 protein affects the reaction [Dimethylnitrosamine affects the expression of AIFM1 protein] (PMID 25304970)
- Dimethylnitrosamine affects the reaction [TNFSF10 protein affects the expression of BID protein modified form] (PMID 25304970)
- TNFSF10 protein inhibits the reaction [Dimethylnitrosamine results in decreased expression of BID protein modified form] (PMID 25304970)
- Dimethylnitrosamine promotes the reaction [TNFSF10 protein results in increased cleavage of CASP3 protein] (PMID 25304970)
- [TNFSF10 protein co-treated with Dimethylnitrosamine] results in increased cleavage of CASP3 protein (PMID 25304970)
- Disulfiram inhibits the reaction [Dimethylnitrosamine results in increased expression of CLDN1 protein] (PMID 39395750)
- Disulfiram inhibits the reaction [Dimethylnitrosamine results in increased activity of CLDN2 protein] (PMID 39395750)
- Disulfiram inhibits the reaction [Dimethylnitrosamine results in increased expression of CLDN6 protein] (PMID 39395750)
- Disulfiram inhibits the reaction [Dimethylnitrosamine results in increased expression of CXCL8 mRNA] (PMID 39395750)
- [CYP2E1 protein co-treated with POR protein co-treated with CYB5B protein] results in increased susceptibility to Dimethylnitrosamine (PMID 11733072)
- CYP2A6 protein results in increased metabolism of and results in increased activity of Dimethylnitrosamine (PMID 11960914)
- CYP2A7 protein results in increased metabolism of and results in increased activity of Dimethylnitrosamine (PMID 11960914)
- CYP2E1 protein affects the metabolism of and results in increased activity of Dimethylnitrosamine (PMID 11600130)
- CYP2E1 protein affects the metabolism of Dimethylnitrosamine (PMID 16235733, 2655891)
- CYP2E1 protein results in decreased methylation of Dimethylnitrosamine (PMID 11181492)
- CYP2E1 protein results in increased metabolism of and results in increased activity of Dimethylnitrosamine (PMID 11960914)
- CYP2E1 protein results in increased metabolism of Dimethylnitrosamine (PMID 12464242, 15242818, 35882637)
- diallyl sulfone inhibits the reaction [CYP2E1 protein results in decreased methylation of Dimethylnitrosamine] (PMID 11181492)
- Dimethylnitrosamine inhibits the reaction [Carbon Tetrachloride inhibits the reaction [CYP2E1 protein results in increased oxidation of 4-nitrophenol]] (PMID 8531136)
- Dimethylnitrosamine inhibits the reaction [Carbon Tetrachloride results in increased degradation of CYP2E1 protein] (PMID 8531136)
- Disulfiram inhibits the reaction [Dimethylnitrosamine results in increased expression of CYP2E1 protein] (PMID 39395750)
- Ethanol affects the reaction [CYP2E1 protein results in increased metabolism of Dimethylnitrosamine] (PMID 16235733)
- Ethanol promotes the reaction [CYP2E1 protein results in increased oxidation of Dimethylnitrosamine] (PMID 8074729)
- Lipopolysaccharides affects the reaction [CYP2E1 protein results in increased metabolism of Dimethylnitrosamine] (PMID 16235733)
- [SULT1A1 protein co-treated with CYP2E1 protein] results in increased susceptibility to Dimethylnitrosamine (PMID 27913846)
- [[SULT1A1 protein co-treated with CYP2E1 protein] results in increased susceptibility to Dimethylnitrosamine] which results in increased mutagenesis of HPRT1 gene (PMID 27913846)
- [vinyl carbamate co-treated with NADP] inhibits the reaction [CYP2E1 protein results in decreased methylation of Dimethylnitrosamine] (PMID 11181492)
- Dimethylnitrosamine promotes the reaction [TNFSF10 protein results in increased expression of DIABLO protein] (PMID 25304970)
- TNFSF10 protein promotes the reaction [Dimethylnitrosamine results in increased expression of DIABLO protein] (PMID 25304970)
- Dimethylnitrosamine promotes the reaction [TNFSF10 protein results in increased expression of FADD protein] (PMID 25304970)
- TNFSF10 protein promotes the reaction [Dimethylnitrosamine results in increased expression of FADD protein] (PMID 25304970)
- [TNFSF10 protein co-treated with Dimethylnitrosamine] results in increased expression of FAS protein (PMID 25304970)
- [TNFSF10 protein co-treated with Dimethylnitrosamine] results in increased expression of HTRA2 protein (PMID 25304970)
- TNFSF10 protein promotes the reaction [Dimethylnitrosamine results in increased expression of HTRA2 protein] (PMID 25304970)
- Disulfiram inhibits the reaction [Dimethylnitrosamine results in increased expression of IL1B mRNA] (PMID 39395750)
- Disulfiram inhibits the reaction [Dimethylnitrosamine results in increased expression of IL6 mRNA] (PMID 39395750)
- Disulfiram inhibits the reaction [Dimethylnitrosamine results in increased phosphorylation of MAPK1 protein] (PMID 39395750)
- Disulfiram inhibits the reaction [Dimethylnitrosamine results in increased phosphorylation of MAPK3 protein] (PMID 39395750)
- Disulfiram inhibits the reaction [Dimethylnitrosamine results in increased phosphorylation of STAT3 protein] (PMID 39395750)
- Disulfiram affects the reaction [Dimethylnitrosamine results in increased expression of TNF mRNA] (PMID 39395750)
- Dimethylnitrosamine promotes the reaction [TNFSF10 protein results in increased expression of TNFRSF10B protein] (PMID 25304970)
- TNFSF10 protein promotes the reaction [Dimethylnitrosamine results in increased expression of TNFRSF10B protein] (PMID 25304970)

Effects on cell and tissue processes:
- Ascorbic Acid inhibits the reaction [Dimethylnitrosamine results in increased apoptotic process], in HL-60 Cells (PMID 18344201)
- Ascorbic Acid inhibits the reaction [Dimethylnitrosamine results in increased apoptotic process], in Hep G2 Cells (PMID 18344201)
- Dimethylnitrosamine promotes the reaction [TNFSF10 protein results in increased apoptotic process], in Neutrophils (PMID 25304970)
- Dimethylnitrosamine results in increased apoptotic process, in HL-60 Cells (PMID 18344201)
- Dimethylnitrosamine results in increased apoptotic process, in Hep G2 Cells (PMID 18344201)
- Dimethylnitrosamine results in increased apoptotic process, in Neutrophils (PMID 25304970)
- [TNFSF10 protein co-treated with Dimethylnitrosamine] results in increased apoptotic process, in Leukocytes, Mononuclear (PMID 25304970)
- TNFSF10 protein promotes the reaction [Dimethylnitrosamine results in increased apoptotic process], in Neutrophils (PMID 25304970)
- Dimethylnitrosamine results in decreased cell redox homeostasis, in Stomach, Cell Line, Tumor (PMID 39395750)
- Dimethylnitrosamine results in increased cellular response to DNA damage stimulus, in Hepatocytes, Cell Line, Tumor (PMID 29218508)
- Dimethylnitrosamine results in increased cellular response to DNA damage stimulus, in Liver, Cell Line, Tumor (PMID 29218508)
- Dimethylnitrosamine results in increased cellular response to DNA damage stimulus, in Hep G2 Cells (PMID 29218508)
- [CYP2E1 protein results in increased metabolism of Dimethylnitrosamine] which results in increased micronucleus organization, in Precursor Cells, B-Lymphoid, Cell Line, Transformed, Cell Nucleus (PMID 35882637)
- Dimethylnitrosamine results in increased positive regulation of cell migration, in Stomach, Cell Line, Tumor (PMID 39395750)
- Dimethylnitrosamine results in increased positive regulation of cellular response to oxidative stress, in Stomach, Cell Line, Tumor (PMID 39395750)
- Dimethylnitrosamine results in increased positive regulation of glutathione biosynthetic process, in Stomach, Cell Line, Tumor (PMID 39395750)
- Dimethylnitrosamine results in increased positive regulation of reactive oxygen species biosynthetic process, in Stomach, Cell Line, Tumor (PMID 39395750)
- Disulfiram inhibits the reaction [Dimethylnitrosamine results in increased positive regulation of reactive oxygen species biosynthetic process], in Stomach, Cell Line, Tumor (PMID 39395750)
